Reaction: 6-Oxo-2-hydroxy-7-(4'-chlorophenyl)-3,8,8,8-tetrachloroocta-2E,4E- dienoate = 4-chlorobenzoate
Not balanced or not checked.
Compounds:
- 6-Oxo-2-hydroxy-7-(4'-chlorophenyl)-3,8,8,8-tetrachloroocta-2E,4E- dienoate (MNXM1370691; seedM:cpd04055), C14H8Cl5O4, charge -1, SMILES O=C([O-])C(=O)C(Cl)=CCC(=O)C(C1=CC=C(Cl)C=C1)C(Cl)(Cl)Cl
- 4-chlorobenzoate (MNXM1459; chebi:17861), C7H4ClO2, charge -1, SMILES O=C([O-])C1=CC=C(Cl)C=C1

The same reaction in each source database:
- ModelSEED: 6-Oxo-2-hydroxy-7-(4'-chlorophenyl)-3,8,8,8-tetrachloroocta-2E,4E- dienoate = 4-Chlorobenzoate

Names: R05472

Source identifiers: ModelSEED rxn03769
MetaNetX MNXR195852
